Compound: Thiobinupharidine
KEGG compound C09990

Properties:
- Formula: C30H42N2O2S
- Exact mass: 494.2967
- Mol weight: 494.73

Pathways:
- Biosynthesis of alkaloids derived from terpenoid and polyketide (map01066)

Cross-references:
- CAS: 30343-72-7
- PubChem: 12176
- ChEBI: 9548
- KNApSAcK: C00001985
- NIKKAJI: J34.260B
